Transport; Inner Membrane in Escherichia coli str. K-12 substr. DH10B
Subsystem of iECDH10B_1368, a genome-scale metabolic model of Escherichia coli str. K-12 substr. DH10B. It holds 3 reactions and 1 gene.

- L-Galactonate [periplasm] + H+ [periplasm] => L-Galactonate [cytosol] + H+ [cytosol]. L-galactonate transport via proton symport (periplasm), no gene assigned.
- H+ [cytosol] + Indole [cytosol] => H+ [periplasm] + Indole [periplasm]. Indole transport via proton symport, irreversible (periplasm), encoded by acrA [ECDH10B_0419].
- Cytosine [periplasm] + H+ [periplasm] => Cytosine [cytosol] + H+ [cytosol]. Cytosine transport in via proton symport (periplasm), no gene assigned.